# EXPB3
Organism: Arabidopsis thaliana
Protein name: Expansin-B3

Receptors in cell-cell communication lists:
1. SYP121 (Syntaxin-121): listed by PlantPhoneDB; from IntAct; from BIOGRID